Type: microRNA
Organism: Homo sapiens

Targets:
1. [this microRNA] destabilizes CCNT2 by post transcriptional regulation. PMID 31957815

Regulator: MiRNA-188-5p
Identifier: URS0000083D87_9606